EIF4G1
Organism: Homo sapiens

Complexes listed under this subunit:
1. EIF4G1 x2 [PDB; PDB:1ug3]
2. EIF4A1, EIF4G1 [PDB; PDB:8huj]
3. PABPC1 x2, EIF4G1 x2 [PDB; PDB:4f02]